# Brazilian hemorrhagic fever
KEGG disease H01544
Category: Viral infectious disease

Brazilian hemorrhagic fever is an infectious disease caused by Sabia virus (SABV), a New World arenavirus in the Arenaviridae family of -ssRNA viruses, and transmitted by rodents. SABV was first isolated in 1993 in Brazil.

[Pathogens]
  Sabia mammarenavirus

[Parent group]
  South American hemorrhagic fever
  Arenaviral hemorrhagic fever

[Classification]
  Human diseases in ICD-11 classification > 01 Certain infectious or parasitic diseases > Certain zoonotic viral diseases > 1D61  Arenavirus disease
  Genome-based classification of infectious diseases > Viral infections > Infections caused by -ssRNA viruses

[Cross-references]
  ICD-11: 1D61.Y

[References]
  Barry M et al. Brief report: treatment of a laboratory-acquired Sabia virus infection. N Engl J Med 333:294-6 (1995) PMID:7596373
  Gandsman EJ et al. Sabia virus incident at Yale University. Am Ind Hyg Assoc J 58:51-3 (1997) PMID:9018837
